Ortholog: scyllo-inosamine 4-kinase
KEGG ortholog K04339
Symbol: stsE
EC: 2.7.1.65

Reactions catalysed
* ATP + 1-Amino-1-deoxy-scyllo-inositol <=> ADP + 1-Amino-1-deoxy-scyllo-inositol 4-phosphate (R03384)

Pathways
* Streptomycin biosynthesis (map00521)
* Biosynthesis of secondary metabolites (map01110)

Functional classification
* Enzymes > 2. Transferases > 2.7  Transferring phosphorus-containing groups > 2.7.1  Phosphotransferases with an alcohol group as acceptor > 2.7.1.65  scyllo-inosamine 4-kinase

Cross-references
* GO: 0050276
